MNXR200330: reaction in the MetaNetX namespace

Reaction: heliopine (MNXM1560043) + NADP(+) (MNXM5) + H2O (WATER) = H(+) (MNXM1) + pyruvate (MNXM23) + L-glutamine (MNXM37) + NADPH (MNXM738702)
Mass and charge balanced.
Compounds:
- heliopine (MNXM1560043; metacycM:CPD-26417), C8H13N2O5, charge -1, SMILES C[C@@H]([NH2+][C@@H](CCC(N)=O)C(=O)[O-])C(=O)[O-]
- NADP(+) (MNXM5; chebi:58349), C21H25N7O17P3, charge -3, SMILES NC(=O)C1=CC=C[N+]([C@@H]2O[C@H](COP(=O)([O-])OP(=O)([O-])OC[C@H]3O[C@@H](N4C=NC5=C4N=CN=C5N)[C@H](OP(=O)([O-])[O-])[C@@H]3O)[C@@H](O)[C@H]2O)=C1
- H2O (WATER; mnx:WATER), H2O, charge 0, SMILES [H]O[H]
- H(+) (MNXM1; mnx:PROTON), H, charge 1, SMILES [H+]
- pyruvate (MNXM23; chebi:15361), C3H3O3, charge -1, SMILES CC(=O)C(=O)[O-]
- L-glutamine (MNXM37; chebi:58359), C5H10N2O3, charge 0, SMILES NC(=O)CC[C@H]([NH3+])C(=O)[O-]
- NADPH (MNXM738702; chebi:57783), C21H26N7O17P3, charge -4, SMILES NC(=O)C1=CN([C@@H]2O[C@H](COP(=O)([O-])OP(=O)([O-])OC[C@H]3O[C@@H](N4C=NC5=C4N=CN=C5N)[C@H](OP(=O)([O-])[O-])[C@@H]3O)[C@@H](O)[C@H]2O)C=CC1
EC numbers: 1.5.1

The same reaction in each source database:
- MetaCyc RXN-23849: heliopine + H2O + NADP+ <= L-glutamine + pyruvate + NADPH + H+
